EC 3.5.1.94: gamma-glutamyl-gamma-aminobutyrate hydrolase (BRENDA)
Reaction: 4-(gamma-L-glutamylamino)butanoate + H2O = 4-aminobutanoate + L-glutamate
Class: Hydrolases > Acting on carbon-nitrogen bonds, other than peptide bonds > In linear amides
Synonyms: PuuD
BRENDA pathways: polyamine pathway
KEGG pathways: Arginine and proline metabolism
MetaCyc pathways: putrescine degradation II

Protein:
- puuD (P76038); Escherichia coli K-12 [Kurihara 2006]

Natural substrates and products:
- 4-(gamma-glutamylamino)butanoate + H2O -> 4-aminobutanoate + L-glutamate (enzyme is involved in the gamma-glutamyl-gamma-aminobutyrate hydrolase pathway for the degradation of putrescine to succinate semialdehyde. PuuD is essential for growth on putrescine as a sole source of nitrogen. Expression of the enzyme is induced by putrescine and O2. Addition of succinate and NH4Cl to the medium reduces the expression of PuuD); Escherichia coli K-12 [Kurihara 2006]

Substrates and products:
- gamma-(glutamylamino)butanoate + H2O -> gamma-aminobutanoate + L-glutamate (Cys114 is the active center of PuuD); Escherichia coli K-12 [Kurihara 2006]

Source tissue:
- enzyme is expressed most highly in early stationary phase. The expression of puuD is dramatically repressed when Escherichia coli is grown up with low aeration; Escherichia coli K-12 [Kurihara 2006]

Subunits:
- dimer (2 * 28500, calcaulation from amino-acid sequence); Escherichia coli K-12 [Kurihara 2006]

Molecular weight:
- 28500 Da (2 * 28500, calcaulation from amino-acid sequence); Escherichia coli K-12 [Kurihara 2006]
- 57000 Da (gel filtration); Escherichia coli K-12 [Kurihara 2006]

pH optimum:
- 8.5-9; Escherichia coli K-12 [Kurihara 2006]

Stability:
- stabilization of PuuD activity by beta-mercaptoethanol; Escherichia coli K-12 [Kurihara 2006]

Names used:
- PuuD; Escherichia coli K-12 [Kurihara 2006]

References:
[Kurihara 2006] Kurihara, S.; Oda, S.; Kumagai, H.; Suzuki, H. gamma-Glutamyl-gamma-aminobutyrate hydrolase in the putrescine utilization pathway of Escherichia coli K-12 (2006), FEMS Microbiol. Lett., 256, 318-323.